SPIN1 (Homo sapiens): relations recorded in PhosphoSitePlus

SPIN1 has its phosphorylation controlled by AURKA [PMID 18452278, 18669648, 19276368, 19651622, 20068231, 21712546 and 14 more].